Organism: Arabidopsis thaliana
Source: PlantGSEA

Genes (16):
AT3G11320, AT2G25520, AT5G11230, AT4G32390, AT1G48230, AT5G05820, AT5G25400, AT3G10290, AT3G17430, GPAT5, AT1G77610, AT1G12500, AT5G04160, GONST5, AT1G53660, AT3G14410

Gene list: ORGANIC_SOLUTE_COTRANSPORTERS_PUTATIVE_PHOSPHATE/PHOSPHOENOLPYRUVATE_TRANSLOCATOR_PROTEIN_FAMILY
Organic Solute Cotransporters ,Putative phosphate/phosphoenolpyruvate translocator protein family
Collection: other
